Uric Acid
Canis lupus familiaris, Comparative Toxicogenomics Database, MeSH D014527

Uric Acid results in increased expression of protein:
- ATP5PD, ATP6V0D1, DNAJC3, EZR, HNRNPA2B1, HSP90AA1, HSPA5, IMMT, OAT (PMID 32991862)

Uric Acid results in decreased expression of protein:
- EEF2, HSPD1, MDH2, NAPA, PC, RAB11A, SAE1, SLC25A12 (PMID 32991862)

Interactions in context:
- SLC2A9 protein results in increased transport of Uric Acid (PMID 18989453)

Effects on cell and tissue processes:
- Uric Acid affects ATP metabolic process, in Madin Darby Canine Kidney Cells, Intracellular Space (PMID 32991862)
- [Uric Acid affects ATP metabolic process] which results in increased abundance of Adenosine Triphosphate, in Madin Darby Canine Kidney Cells, Intracellular Space (PMID 32991862)
- [Polychlorinated Biphenyls affects urate biosynthetic process] which results in increased abundance of Uric Acid, in Brain (PMID 31195005)
- [[Polychlorinated Biphenyls co-treated with Phenobarbital] affects urate biosynthetic process] which results in increased abundance of Uric Acid, in Brain (PMID 31195005)
- Uric Acid results in increased wound healing, spreading of cells, in Madin Darby Canine Kidney Cells, Intracellular Space (PMID 32991862)
